Organism: Campylobacter lari (strain RM2100 / D67 / ATCC BAA-1060)

Sub-pathway: biotin from 7,8-diaminononanoate
Step 2 of 2: Biotin synthase, gene bioB (Cla_0160), UniProt B9KEN8, EC 2.8.1.6
  (4R,5S)-dethiobiotin + (sulfur carrier)-SH + 2 reduced [2Fe-2S]-[ferredoxin] + 2 S-adenosyl-L-methionine = (sulfur carrier)-H + biotin + 2 5'-deoxyadenosine + 2 L-methionine + 2 oxidized [2Fe-2S]-[ferredoxin] [RHEA:22060]
  Cofactors: [4Fe-4S] cluster, [2Fe-2S] cluster
  Function: Catalyzes the conversion of dethiobiotin (DTB) to biotin by the insertion of a sulfur atom into dethiobiotin via a radical-based mechanism.
  Evidence for the pathway: by sequence model

Pathway: biotin biosynthesis (cofactor biosynthesis) in Campylobacter lari (strain RM2100 / D67 / ATCC BAA-1060).
